Pathway figure: Model for the metabolic pathway of l-rhamnose by C
Paper: l-Rhamnose Metabolism in Clostridium beijerinckii Strain DSM 6423. Mamou Diallo, et al. Appl Environ Microbiol. 2019 Mar 1;85(5):e02656-18. PMC6384099, FIG 3

Caption: Model for the metabolic pathway of l-rhamnose by C. beijerinckii. The gene functions are based on sequence homology as shown in and for the l-rhamnose-metabolizing pathway and on data from Máté de Gérando et al. () for the other routes. Genes shown in blue are overexpressed on l-rhamnose compared to glucose. Genes in red showed lower expression in l-rhamnose cultures than in glucose cultures.
